MNXR103823: RE3172

Reaction: Trans,cis,cis,cis,cis-2,10,13,16,19-docosapentaenoyl-CoA + H2O = 3(S)-hydroxy-docosa-10,13,16,19-all-cis-tetraenoyl-CoA
Mass and charge balanced.

The same reaction in each source database:
- BiGG RE3172C (RE3172): H2O H2O + Trans,cis,cis,cis,cis-2,10,13,16,19-docosapentaenoyl-CoA = 3(S)-hydroxy-docosa-10,13,16,19-all-cis-tetraenoyl-CoA
